Gentamicins
Cavia porcellus, Comparative Toxicogenomics Database, MeSH D005839

Gentamicins affects the expression of protein:
- SCN10A (PMID 19896499)

Interactions in context:
- NTF3 protein results in decreased susceptibility to Gentamicins (PMID 18024279)

Effects on cell and tissue processes:
- Gentamicins affects auditory behavior, in Brain Stem (PMID 22101097)
- Edaravone inhibits the reaction [Gentamicins results in decreased sensory perception of sound], in Brain Stem, Ear Auricle (PMID 27022163)
- Gentamicins results in decreased sensory perception of sound, in Brain Stem, Ear Auricle (PMID 27022163)
